Organism: Homo sapiens
Source: OmniPath, functional category of intercellular communication
Parent category: matrix adhesion regulator

Members (1):
LGALS3BP

Category: scavenger receptor cysteine rich